enabled by TIS11 Scer
Organism: Saccharomyces cerevisiae S288C
Type: Gene Ontology causal activity model

Activities:
1. mRNA binding, enabled by TIS11 [direct assay: PMID 35858543]
   occurs in: mitochondrion [PMID 35858543]
   part of: negative regulation of cytoplasmic translation (part of electron transport coupled proton transport) [PMID 35858543]

Gene products: TIS11